Possible Homo sapiens genes, matched automatically to the figure's text: CD63, PTEN, VCP, PIGU, SRC, ARF4
Possible Mus musculus genes, matched automatically to the figure's text: Cd63, Pten, Vcp, Pigu, Src, Arf4

Caption: Schematic diagram of factors related to NIS membrane targeting in RAI-refractory differentiated thyroid cancer. Abbreviations: ARF4: ADP-ribosylation factor 4; ERAD: endoplasmic-reticulum-associated protein degradation; LARG: leukemia-associated RhoA guanine exchange factor; PBF: pituitary tumor-transforming gene 1 (PTTG1)-binding factor; PIGU: phosphatidylinositol glycan anchor biosynthesis class U; VCP: valosin-containing protein. Image was created with BioRender.com.
Paper: Molecular mechanisms of radioactive iodine refractoriness in differentiated thyroid cancer: Impaired sodium iodide symporter (NIS) expression owing to altered signaling pathway activity and intracellular localization of NIS. Ji Min Oh, et al. Theranostics. 2021;11(13):6251-6277. PMC8120202, F4
Pathway figure: Molecular mechanisms of radioactive iodine refractoriness in differentiated thyroid cancer: Impaired sodium iodide symporter (NIS) expression owing to altered signaling pathway activity and intracellular localization of NIS
